Mechanisms by which gut microbiota dysbiosis mediates ovarian dysfunction
Peripheral organ crosstalk in the regulation of ovarian endocrine function and reproductive homeostasis. Lixuan Huang, et al. Life Med. 2025 Dec;4(6). PMC12732670, F4

Mechanisms by which gut microbiota dysbiosis mediates ovarian dysfunction.Alterations in gut microbial composition have been implicated in various reproductive and aging-related conditions. Characteristic taxonomic patterns include enrichment of Bacteroides vulgatus and depletion of Lachnospira and Prevotella in PCOS, reduced abundance of SCFA-producing genera such as Blautia and Roseburia in POI, and increased Akkermansia, Ruminococcaceae, and Christensenellaceae in centenarians. In d-galactose-induced aging models, Cyanobacteria are enriched while Lactobacillus is depleted. These population- and model-specific microbial shifts may reflect differing stages or drivers of ovarian aging. Downstream of these microbial alterations, dysbiosis leads to functional disruptions via three interconnected mechanisms: (1) the “leaky gut” hypothesis, supported by the observed depletion of barrier-protective genera such as Bifidobacterium and Lactobacillus, and enrichment of endotoxin-producing taxa like Enterococcus, Clostridium, and Escherichia coli. Increased intestinal permeability allows microbial translocation, triggering systemic inflammation and ovarian immune infiltration. (2) The gut–brain axis, in which gut- or brain-derived peptides modulate hypothalamic regulation of luteinizing hormone secretion. (3) Direct endocrine effects, where microbial enzymes such as β-glucuronidase (gmGUS) regulate systemic estrogen levels by converting conjugated estrogens to active unconjugated forms, inducing granulosa cell apoptosis. Additionally, changes in key microbial metabolites—including glycodeoxycholic acid (GDCA), isoalloLCA, and BCAAs—mediate neuroendocrine and inflammatory pathways
